A KEGG ortholog group

## Functional classification
KEGG Orthology (KO) > Not Included in Pathway or Brite > Unclassified: genetic information processing > Viral proteins

This ortholog is Poxviridae NTPase/helicase.
KEGG ortholog K26921
